MNXR164127: exo-(1->4)-alpha-D-glucan lyase

Reaction: 1,5-anhydro-D-fructose (MNXM1060) + D-glucose (MNXM1364061) = D-maltose (MNXM1106000)
Mass and charge balanced.
Compounds:
- 1,5-anhydro-D-fructose (MNXM1060; chebi:16715), C6H10O5, charge 0, SMILES O=C1CO[C@H](CO)[C@@H](O)[C@@H]1O
- D-glucose (MNXM1364061; chebi:4167), C6H12O6, charge 0, SMILES OC[C@H]1OC(O)[C@H](O)[C@@H](O)[C@@H]1O
- D-maltose (MNXM1106000; chebi:17306), C12H22O11, charge 0, SMILES OC[C@H]1O[C@H](O[C@H]2[C@H](O)[C@@H](O)C(O)O[C@@H]2CO)[C@H](O)[C@@H](O)[C@@H]1O
EC numbers: 4.2.2.13 (exo-(1->4)-alpha-D-glucan lyase)

The same reaction in each source database:
- MetaCyc RXN-18914: maltose => 1,5-anhydro-D-fructose + D-glucopyranose
- ModelSEED rxn41354: Maltose = D-Glucose + 1,5-Anhydro-D-fructose
